Relations of Homo sapiens CHUK in PhosphoSitePlus, through Pathway Commons

CHUK changes the state of CREBBP [PMID 17434128, 33097607]; NFKB1 [PMID 7739562, 7878466, 8601309, 9135156, 9150141, 9252186 and 40 more]; NFKB2 [PMID 10713156, 10723127, 10772955, 11239468, 11483504, 11687592 and 22 more]; NFKBIA [PMID 7479976, 7739562, 7796813, 7878466, 8550590, 8601309 and 145 more]; REL [PMID 9135156, 9315679, 9721103, 9914500, 10593898, 17072339]; RELA [PMID 7739562, 7878466, 8601309, 9135156, 9150141, 9252186 and 199 more]; RELB [PMID 11239468, 11687592, 15140882, 25267645].
CHUK controls phosphorylation of AMBRA1 [PMID 30217973, 38424148]; ATG16L1 [PMID 21712546, 24719451, 27251275, 28082356, 31126908]; BBC3 [PMID 21364664, 21659604, 21997190, 23186163, 23312004, 23911959 and 2 more]; BCL3 [PMID 21712546, 28689659]; BRD4 [PMID 17081983, 17446864, 17924679, 18212344, 18220336, 18669648 and 32 more]; CCND1 [PMID 10766840, 11751903, 15735756, 16103118, 16153639, 16504004 and 22 more]; COPS5 [PMID 31950832]; CREBBP [PMID 17434128]; CTNNB1 [PMID 9065402, 9312064, 9990852, 11751573, 11834740, 11955436 and 110 more]; ELAVL1 [PMID 23115237]; ESR1 [PMID 7476978, 7491495, 8308015, 9528769, 10428798, 10949034 and 81 more]; FOXA2 [PMID 22196886]; FOXO3 [PMID 15084260, 23691078, 35966593]; H3C1 [PMID 6281254, 10856237, 10911985, 10949293, 11314006, 11784863 and 165 more]; H3C10 [PMID 6281254, 10856237, 10911985, 10949293, 11314006, 11784863 and 165 more]; H3C11 [PMID 6281254, 10856237, 10911985, 10949293, 11314006, 11784863 and 165 more]; H3C12 [PMID 6281254, 10856237, 10911985, 10949293, 11314006, 11784863 and 165 more]; H3C2 [PMID 6281254, 10856237, 10911985, 10949293, 11314006, 11784863 and 165 more]; H3C3 [PMID 6281254, 10856237, 10911985, 10949293, 11314006, 11784863 and 165 more]; H3C4 [PMID 6281254, 10856237, 10911985, 10949293, 11314006, 11784863 and 165 more]; H3C6 [PMID 6281254, 10856237, 10911985, 10949293, 11314006, 11784863 and 165 more]; H3C7 [PMID 6281254, 10856237, 10911985, 10949293, 11314006, 11784863 and 165 more]; H3C8 [PMID 6281254, 10856237, 10911985, 10949293, 11314006, 11784863 and 165 more]; MAP3K14 [PMID 20501937]; MTOR [PMID 20071362, 24990947, 25159151, 25850435, 27251275].
CHUK controls phosphorylation of MTURN [PMID 28704656]; MYC [PMID 10551811, 11018017, 11243879, 18669648, 19276368, 21712546 and 14 more]; NCOA3 [PMID 15302935, 15383283, 15808510, 16964243, 17157789, 18669648 and 31 more]; NCOR2 [PMID 15494311]; NFKB1 [PMID 7739562, 7878466, 9150141, 9660950, 10469655, 10521409 and 10 more]; NFKB2 [PMID 11239468, 11687592, 15140882, 15310758, 18617892, 22388891 and 5 more]; NFKBIA [PMID 7479976, 7739562, 7796813, 7878466, 8550590, 8601309 and 138 more]; PPP1R1B [PMID 11717349, 11880652, 15536496, 15726118, 17194217, 17213860 and 9 more]; REL [PMID 17072339]; RELA [PMID 7739562, 7878466, 9150141, 9660950, 10521409, 11259436 and 177 more]; RELB [PMID 25267645]; TAX1BP1 [PMID 20736484, 21765415, 27251275]; TRAF4 [PMID 18669648, 19276368, 19351860, 19664994, 19664995, 19690332 and 16 more].
CHUK has its phosphorylation controlled by AKT1 [PMID 10485710, 12048203, 15483224, 15538382, 18515365, 18794113 and 5 more]; AKT2 [PMID 10485710, 12048203, 18515365, 18794113, 19609947, 23312004 and 3 more]; ATM [PMID 17700524]; MAP3K14 [PMID 9520446, 10195894, 11239468, 12409308, 12556537, 15128824 and 31 more].
CHUK has its state changed by AKT1 [PMID 10485710, 12048203, 15483224, 15538382, 18515365, 18794113 and 6 more]; AKT2 [PMID 10485710, 12048203, 18515365, 18794113, 19609947, 23312004 and 3 more]; MAP3K14 [PMID 9244310, 9520446, 10195894, 11239468, 11520989, 12409308 and 35 more].